EC 3.1.3.68: 2-deoxyglucose-6-phosphatase (BRENDA)
Reaction: 2-deoxy-D-glucose 6-phosphate + H2O = 2-deoxy-D-glucose + phosphate
Class: Hydrolases > Acting on ester bonds > Phosphoric-monoester hydrolases
Synonyms: 2-Deoxyglucose-6-phosphate phosphatase, Phosphatase, 2-deoxyglucose 6-, 2-Deoxyglucose 6-phosphate phosphatase, Phosphatase, 2-deoxyglucose 6- (Escherichia coli strain K-12 Kohara clone 405 gene DOG1), GenBank AE000318-derived protein GI 1788630, GenBank D90861-derived protein GI 1799667, Protein (Escherichia coli strain K12-MG1655 gene b2293), Phosphatase, 2-deoxyglucose 6- (Saccharomyces cerevisiae gene DOGR1), Phosphatase, 2-deoxyglucose 6- (Saccharomyces cerevisiae clone pGEMT-DOGR1), Phosphatase, 2-deoxyglucose 6- (Saccharomyces cerevisiae gene DOGR1 isoform), Phosphatase, 2-deoxyglucose 6- (Saccharomyces cerevisiae gene DOGR2 isoform), 2-DOG-6P phosphatase, 2-deoxy-glucose 6-phosphate phosphatase, DOG1
KEGG pathways: Biosynthesis of secondary metabolites; Starch and sucrose metabolism
MetaCyc pathways: 2-deoxy-D-glucose 6-phosphate degradation; gluconeogenesis III

Protein in Saccharomyces cerevisiae: the enzyme is also present in wild type yeast, although its level is ten to twenty times lower than those found in the mutant [Randez-Gil 1995a, Randez-Gil 1995b, Sanz 1994, Martin 1977]; studied in [Toivari 2007]; DOG1 (P38774) (isoform S288c) [Izawati 2015]
Natural substrates and products in Saccharomyces cerevisiae: 2-Deoxy-D-glucose 6-phosphate + H2O -> ? (the enzyme may be involved in inhibiting the process of catabolite repression mediated by 2-deoxyglucose) [Randez-Gil 1995b]; 2-Deoxy-D-glucose 6-phosphate + H2O -> ? (the expression of the enzyme is increased by the presence of 2-deoxyglucose and is constant along the growth curve) [Sanz 1994]
Substrates and products in Saccharomyces cerevisiae: 2-Deoxy-D-glucose 6-phosphate + H2O -> 2-Deoxy-D-glucose + phosphate [Randez-Gil 1995a, Toivari 2007]; 2-Deoxyribose 5-phosphate + H2O -> 2-Deoxyribose + phosphate (isoenzyme DogR1p: at 21% of the activity with 2-deoxy-D-glucose 6-phosphate, isoenzyme DogR2p: at 1% of the activity with 2-deoxy-D-glucose 6-phosphate) [Randez-Gil 1995a]; Arabinose 5-phosphate + H2O -> Arabinose + phosphate (isoenzyme DogR1p: at 6% of the activity with 2-deoxy-D-glucose 6-phosphate, isoenzyme DogR2p: at 6% of the activity with 2-deoxy-D-glucose 6-phosphate) [Randez-Gil 1995a]; D-fructose 6-phosphate + H2O -> D-fructose + phosphate (isoenzyme DogR1p: at 2% of the activity with 2-deoxy-D-glucose 6-phosphate, isoenzyme DogR2p: at 17% of the activity with 2-deoxy-D-glucose 6-phosphate) [Randez-Gil 1995a]; D-ribose 5-phosphate + H2O -> D-ribose + phosphate (isoenzyme DogR1p: at 42% of the activity with 2-deoxy-D-glucose 6-phosphate, isoenzyme DogR2p: at 13% of the activity with 2-deoxy-D-glucose 6-phosphate) [Randez-Gil 1995a]; Fructose 1-phosphate + H2O -> Fructose + phosphate (isoenzyme DogR1p: at 12% of the activity with 2-deoxy-D-glucose 6-phosphate, isoenzyme DogR2p: at 106% of the activity with 2-deoxy-D-glucose 6-phosphate) [Randez-Gil 1995a]; Glucose 6-phosphate + H2O -> Glucose + phosphate (isoenzyme DogR1p: at 20% of the activity with 2-deoxy-D-glucose 6-phosphate, isoenzyme DogR2p: at 30% of the activity with 2-deoxy-D-glucose 6-phosphate) [Randez-Gil 1995a]; Ribulose 5-phosphate + H2O -> Ribulose + phosphate (isoenzyme DogR1p: at 7% of the activity with 2-deoxy-D-glucose 6-phosphate, isoenzyme DogR2p: at 1% of the activity with 2-deoxy-D-glucose 6-phosphate) [Randez-Gil 1995a]; Fructose 1-phosphate + H2O -> Fructose + phosphate (with 80% of the activity with 2-deoxy-D-glucose 6-phosphate) [Martin 1977]; D-ribose 5-phosphate + H2O -> D-ribose + phosphate [Toivari 2007]; D-ribulose 5-phosphate + H2O -> D-ribulose + phosphate [Toivari 2007]; D-xylulose 5-phosphate + H2O -> D-xylulose + phosphate [Toivari 2007]
Metals and ions in Saccharomyces cerevisiae: Mg2+ (required, maximal activation with 10 mM) [Randez-Gil 1995a, Randez-Gil 1995b]; Cd2+ (can replace Mg2+ in activation, with less than 15% of the efficiency) [Martin 1977]; Co2+ (can replace Mg2+ in activation, with 65% of the efficiency) [Martin 1977]; Mn2+ (can replace Mg2+ in activation, with less than 15% of the efficiency) [Martin 1977]; Ni2+ (can replace Mg2+ in activation, with 35% of the efficiency) [Martin 1977]; Zn2+ (can replace Mg2+ in activation, with less than 15% of the efficiency) [Martin 1977]; Mg2+ [Toivari 2007]
Inhibitors (-) in Saccharomyces cerevisiae: phosphate [Randez-Gil 1995a, Martin 1977]; fructose 1-phosphate [Martin 1977]
KM in Saccharomyces cerevisiae: 17 mM for 2-deoxy-D-glucose 6-phosphate (isoenzyme DogR1p) [Randez-Gil 1995a]; 41 mM for 2-deoxy-D-glucose 6-phosphate (isoenzyme DogR2p) [Randez-Gil 1995a]; 15 mM for 2-deoxy-D-glucose 6-phosphate [Martin 1977]
Specific activity in Saccharomyces cerevisiae: 2-deoxy-glucose 6-phosphate (100%), D-ribulose 5-phosphate (7%), D-ribose 5-phosphate (42%), D-xylulose 5-phosphate (15%) [Toivari 2007]
Molecular weight in Saccharomyces cerevisiae: molecular characterization of the gene [Sanz 1994]
pH optimum in Saccharomyces cerevisiae: 6 (isoenzyme DogR1p and DogR2p) [Randez-Gil 1995a]; 6-7 [Martin 1977]; 7 (assay at) [Toivari 2007]
pH range in Saccharomyces cerevisiae: 5-8 (50% of maximal activity at pH 5 and 8) [Martin 1977]
Temperature optimum in Saccharomyces cerevisiae: 30 °C (isoenzyme DogR1p) [Randez-Gil 1995a]; 40 °C (isoenzyme DogR2p) [Randez-Gil 1995a]
Thermal stability in Saccharomyces cerevisiae: 35 °C (pH 7, 5 min, , 20% loss of activity) [Martin 1977]; 40 °C (pH 7, nearly complete loss of activity) [Martin 1977]
Storage in Saccharomyces cerevisiae: -10°C, stable for several weeks [Martin 1977]
Cloning in Saccharomyces cerevisiae: overexpression of DOG1 in Saccharomyces cerevisiae transketolase-deficient strain H1520 containing the integrated xylitol dehydrogenase-encoding gene (XYL2) gene increases the excretion of ribitol (by 1.6fold) and D-ribose (by 3.8fold) compared to the strain lacking DOG1 [Toivari 2007]
Purification in Saccharomyces cerevisiae: 2 isoenzymes: DogR1p and DogR2p [Randez-Gil 1995a]
Application in Saccharomyces cerevisiae: analysis (use of gene as a selectable marker gene to produce transgenic plants by Agrobacterium tumefaciens-mediated transfection of oil palm and regeneration of resistant tissues into whole plantlets on various regeneration media containing the same concentration of 2-deoxyglucose-6-phosphate. A transformation efficiency of about 1.0% is obtained) [Izawati 2015]
Names used in Saccharomyces cerevisiae: 2-deoxy-glucose 6-phosphate phosphatase [Toivari 2007]; DOG1 [Toivari 2007]

Protein in Saccharomyces cerevisiae 10a12-13 / Saccharomyces cerevisiae PM-II: studied in [Martin 1977]
Substrates and products in Saccharomyces cerevisiae 10a12-13 / Saccharomyces cerevisiae PM-II: Fructose 1-phosphate + H2O -> Fructose + phosphate (with 80% of the activity with 2-deoxy-D-glucose 6-phosphate) [Martin 1977]

References:
[Randez-Gil 1995a] Randez-Gil, F.; Blasco, A.; Prieto, J.A.; Sanz, P. DOGR1 and DOGR2: two genes from Saccharomyces cerevisiae that confer 2-deoxyglucose resistance when overexpressed (1995), Yeast, 11, 1233-1240.
[Randez-Gil 1995b] Randez-Gil, F.; Prieto, J.A.; Sanz, P. The expression of a specific 2-deoxyglucose-6-P phosphatase prevents catabolite repression mediated by 2-deoxyglucose in yeast (1995), Curr. Genet., 28, 101-107.
[Sanz 1994] Sanz, P.; Randez-Gil, F.; Prieto, J.A. Molecular characterization of a gene that confers 2-deoxyglucose resistance in yeast (1994), Yeast, 10, 1195-1202.
[Martin 1977] Martin, M.; Heredia, C.F. Characterization of a phosphatase specific for 2-deoxyglucose-6-phosphate in a yeast mutant (1977), FEBS Lett., 83, 245-248.
[Toivari 2007] Toivari, M.H.; Ruohonen, L.; Miasnikov, A.N.; Richard, P.; Penttila, M. Metabolic engineering of Saccharomyces cerevisiae for conversion of D-glucose to xylitol and other five-carbon sugars and sugar alcohols (2007), Appl. Environ. Microbiol., 73, 5471-5476.
[Izawati 2015] Izawati, A.M.; Masani, M.Y.; Ismanizan, I.; Parveez, G.K. Evaluation on the effectiveness of 2-deoxyglucose-6-phosphate phosphatase (DOG(R)1) gene as a selectable marker for oil palm (Elaeis guineensis Jacq.) embryogenic calli transformation mediated by Agrobacterium tumefaciens (2015), Front. Plant Sci., 6, 727 .